3,5-dichlorobiphenyl
organism not stated, Comparative Toxicogenomics Database, MeSH C029904

Interactions in context:
- 3,5-dichlorobiphenyl analog binds to and results in decreased activity of AR protein (PMID 21843587)
- 3,5-dichlorobiphenyl analog binds to and results in increased activity of ESR2 protein (PMID 21843587)
